MNXR200509: reaction in the MetaNetX namespace

Reaction: 4-(3-methylbut-2-enyl)-L-abrine (MNXM10185) + O2 (MNXM735438) = chanoclavin diene intermediate (MNXM1560141) + H2O2 (MNXM732620)
Mass and charge balanced.
Compounds:
- 4-(3-methylbut-2-enyl)-L-abrine (MNXM10185; chebi:67248), C17H22N2O2, charge 0, SMILES C[NH2+][C@@H](CC1=CNC2=CC=CC(CC=C(C)C)=C12)C(=O)[O-]
- O2 (MNXM735438; chebi:15379), O2, charge 0, SMILES O=O
- chanoclavin diene intermediate (MNXM1560141; metacycM:CPD-26611), C17H20N2O2, charge 0, SMILES C=C(C)/C=C/C1=CC=CC2=C1C(C[C@H]([NH2+]C)C(=O)[O-])=CN2
- H2O2 (MNXM732620; chebi:16240), H2O2, charge 0, SMILES [H]OO[H]

The same reaction in each source database:
- MetaCyc RXN-24053: 4-prenyl-L-abrine + dioxygen + H+ => chanoclavin diene intermediate + hydrogen peroxide
